Purine nucleotide biosynthesis in Haemophilus influenzae (strain PittGG)

Class: Purine metabolism

Regulator: HTH-type transcriptional repressor PurR, gene purR (CGSHiGG_09905), UniProt A5UIZ0
  Function: Is the main repressor of the genes involved in the de novo synthesis of purine nucleotides, regulating purB, purC, purEK, purF, purHD, purL, purMN and guaBA expression. PurR is allosterically activated to bind its cognate DNA by binding the purine corepressors, hypoxanthine or guanine, thereby effecting transcription repression.
